1,2-dihydroxynaphthalene
Mus musculus, Comparative Toxicogenomics Database, MeSH C050642

1,2-dihydroxynaphthalene analog results in increased metabolism of protein:
- Keap1 (PMID 25807370)

Interactions in context:
- Glutathione inhibits the reaction [1,2-dihydroxynaphthalene analog results in increased metabolism of KEAP1 protein] (PMID 25807370)
